EC 3.1.1.3: triacylglycerol lipase (BRENDA) (part 16 of 23)
Reaction: triacylglycerol + H2O = diacylglycerol + a carboxylate

Protein in Penicillium candidum: studied in [Ruiz 2001]
Substrates and products in Penicillium candidum: 4-nitrophenyl butyrate + H2O -> 4-nitrophenol + butyrate (low activity) [Ruiz 2001]; 4-nitrophenyl decanoate + H2O -> 4-nitrophenol + decanoate [Ruiz 2001]; 4-nitrophenyl hexanoate + H2O -> 4-nitrophenol + hexanoate (low activity) [Ruiz 2001]; 4-nitrophenyl laurate + H2O -> 4-nitrophenol + laurate [Ruiz 2001]; 4-nitrophenyl octanoate + H2O -> 4-nitrophenol + octanoate (low activity) [Ruiz 2001]; 4-nitrophenyl palmitate + H2O -> 4-nitrophenol + palmitate (best substrate) [Ruiz 2001]; 4-nitrophenyl stearate + H2O -> 4-nitrophenol + stearate [Ruiz 2001]; substrate specificity [Ruiz 2001]; tributyrin + H2O -> dibutyrin + butyrate (best substrate) [Ruiz 2001]; tridecanin + H2O -> didecanin + decanoate [Ruiz 2001]; tridodecanin + H2O -> didodecanin + dodecanoate [Ruiz 2001]; trihexanin + H2O -> dihexanin + hexanoate [Ruiz 2001]; trimyristin + H2O -> dimyristin + myristate [Ruiz 2001]; triolein + H2O -> diolein + oleate [Ruiz 2001]; tripalmitin + H2O -> dipalmitin + palmitate [Ruiz 2001]; tristearin + H2O -> distearin + stearate [Ruiz 2001]
Activators (+) in Penicillium candidum: Ca2+ (slight activation) [Ruiz 2001]; Nonidet P-40 [Ruiz 2001]; nonionic detergents (stimulation) [Ruiz 2001]; Triton X-100 [Ruiz 2001]; Tween 20 [Ruiz 2001]; Zwittergent [Ruiz 2001]
Inhibitors (-) in Penicillium candidum: Cu2+ (about 75% inhibition at 1 mM) [Ruiz 2001]; Fe2+ (complete inhibition at 1 mM) [Ruiz 2001]; ionic detergents [Ruiz 2001]; sodium cholate [Ruiz 2001]; Tween 80 [Ruiz 2001]
Specific activity in Penicillium candidum: 13900 µmol/min/mg (purified enzyme, substrate 4-nitrophenyl laurate) [Ruiz 2001]
Localisation in Penicillium candidum: extracellular (secretion) [Ruiz 2001]
Subunits in Penicillium candidum: monomer (1 * 29000, SDS-PAGE) [Ruiz 2001]; the enzyme forms dimers and higher molecular weight aggregates under denaturing conditions [Ruiz 2001]
Molecular weight in Penicillium candidum: 29000 Da (1 * 29000, SDS-PAGE) [Ruiz 2001]
pH optimum in Penicillium candidum: 9 [Ruiz 2001]
Temperature optimum in Penicillium candidum: 35 °C [Ruiz 2001]
pI in Penicillium candidum: 5.5 (isoelectric focusing) [Ruiz 2001]
Thermal stability in Penicillium candidum: 25 °C (above, rapid loss of activity) [Ruiz 2001]
Purification in Penicillium candidum: 36.7fold, to homogeneity [Ruiz 2001]
Names used in Penicillium candidum: lipase [Ruiz 2001]

Protein in Geotrichum candidum: Q0MVP3 (Q0MVP3: i.e. Oospora lactis or Dipodascus geotrichum) [Yan 2007]; studied in [Loo 2014]
Reaction and mechanism in Geotrichum candidum: triacylglycerol + H2O = diacylglycerol + a carboxylate (the catalytic triad is formed by Ser236, Glu373, and His482) [Yan 2007]
Natural substrates and products in Geotrichum candidum: triacylglycerol + H2O -> diacylglycerol + a carboxylate [Loo 2014]
Substrates and products in Geotrichum candidum: castor oil + H2O -> ? [Yan 2007]; corn oil + H2O -> ? [Yan 2007]; cotton seed oil + H2O -> ? [Yan 2007]; lard + H2O -> ? [Yan 2007]; substrate specificity with natural oils and triacylglycerol substrates, overview, the enzyme catalyzes the hydrolysis of triacylglycerols into fatty acids and glycerol at the water-lipid interface and its reverse reaction in non-aqueous solvents [Yan 2007]; the enzyme catalyzes the hydrolysis of triacylglycerols into fatty acids and glycerol at the water-lipid interface and its reverse reaction in non-aqueous solvents [Yan 2007]; olive oil + H2O -> ? [Yan 2007]; rape seed oil + H2O -> ? [Yan 2007]; soybean oil + H2O -> ? [Yan 2007]; tea oil + H2O -> ? [Yan 2007]; tung oil + H2O -> ? [Yan 2007]; linolenic acid and behenic acid are not hydrolysed [Loo 2014]; palm olein + H2O -> oleic acid + ? [Loo 2014]
Source tissue in Geotrichum candidum: mycelium [Loo 2014]
Post-translational modification in Geotrichum candidum: glycoprotein (GGL contains potential glycosylation sites) [Yan 2007]
Subunits in Geotrichum candidum: x * 64000, recombinant enzyme, SDS-PAGE [Yan 2007]
Molecular weight in Geotrichum candidum: 64000 Da (x * 64000, recombinant enzyme, SDS-PAGE) [Yan 2007]
pH optimum in Geotrichum candidum: 7-7.5 [Yan 2007]; 8 [Yan 2007]
Temperature optimum in Geotrichum candidum: 25-40 °C [Yan 2007]; 50 °C [Yan 2007]
pH stability in Geotrichum candidum: 6-10 (purified recombinant enzyme, more than 60% residual activity after incubation at pH 6.0-10.0 for 24 h at room temperature) [Yan 2007]; 11 (purified recombinant enzyme, 19% residual activity after incubation for 24 h at room temperature) [Yan 2007]
Thermal stability in Geotrichum candidum: 60 °C (stable at least for 12 h at pH 8.0 below 60°C, above 60°C rapid inactivation occurs with only 36% residual activity) [Yan 2007]
Storage in Geotrichum candidum: 4°C, enzyme harvested and lyophilized after 54 h, 1 and 8 months, 4.3% and 30% loss of activity, respectively [Loo 2014]; 4°C, free enzyme, 14 days, complete loss of activity [Loo 2014]
Cloning in Geotrichum candidum: gene ggl, cloning of both genomic DNA and cDNA, DNA and amino acid sequence determination and analysis, sequence comparisons [Yan 2007]; gene ggl, cloning of both genomic DNA and cDNA, DNA and amino acid sequence determination and analysis, sequence comparisons, functional expression in Pichia pastoris strain GS115 under the control of the methanol inducible alcohol oxidase promoter AOX1, seceretion of the recombinant lipase [Yan 2007]
Purification in Geotrichum candidum: recombinant GGL 3.2fold from Pichia pastoris strain GS115 culture supernatant [Yan 2007]
Names used in Geotrichum candidum: GGL [Yan 2007]; lipase [Yan 2007]; triacylglycerol acylhydrolase [Yan 2007]; MBL [Loo 2014]; mycelia harboring lipase [Loo 2014]; mycelium-bound lipase [Loo 2014]

Protein in Penaeus vannamei: studied in [Rivera-Perez 2011]
Substrates and products in Penaeus vannamei: 1-naphthyl acetate + H2O -> 1-naphthol + acetate [Rivera-Perez 2011]; 2-naphthyl acetate + H2O -> 2-naphthol + acetate [Rivera-Perez 2011]; 2-naphthyl caprylate + H2O -> 2-naphthol + caprylate [Rivera-Perez 2011]; 4-methylumbelliferyl butyrate + H2O -> 4-methylumbelliferone + butyrate [Rivera-Perez 2011]; triolein + H2O -> ? [Rivera-Perez 2011]; tripalmitin + H2O -> ? [Rivera-Perez 2011]; tristearin + H2O -> ? [Rivera-Perez 2011]
Metals and ions in Penaeus vannamei: the lipase is not dependent on Ca2+ for activation or stability [Rivera-Perez 2011]
Inhibitors (-) in Penaeus vannamei: diethyl 4-nitrophenyl phosphate (10% residual activity at 10 mM) [Rivera-Perez 2011]; tetrahydrolipstatin (complete inhibition at 1 mM) [Rivera-Perez 2011]
IC50 in Penaeus vannamei: 1 mM for diethyl 4-nitrophenyl phosphate (in 2.5 mM Tris-HCl, at pH 8.0 at 30°C) [Rivera-Perez 2011]
KM in Penaeus vannamei: 41.03 mM for 4-Methylumbelliferyl butyrate (apparent value, in 2.5 mM Tris-HCl, at pH 8.0 at 30°C) [Rivera-Perez 2011]
kcat in Penaeus vannamei: 200.2 s-1 for 4-Methylumbelliferyl butyrate (apparent value, in 2.5 mM Tris-HCl, at pH 8.0 at 30°C) [Rivera-Perez 2011]
kcat/KM in Penaeus vannamei: 4.88 mM-1 s-1 for 4-Methylumbelliferyl butyrate (apparent value, in 2.5 mM Tris-HCl, at pH 8.0 at 30°C) [Rivera-Perez 2011]
Specific activity in Penaeus vannamei: 15.83 µmol/min/mg (crude extract, using triolein as substrate, at pH 8.0 at 30°C) [Rivera-Perez 2011]; 27.2 µmol/min/mg (purified enzyme, using 2-naphthyl caprylate as substrate, at pH 8.0 at 30°C) [Rivera-Perez 2011]; 71.5 µmol/min/mg (purified enzyme, using 2-naphthyl acetate as substrate, at pH 8.0 at 30°C) [Rivera-Perez 2011]; 85.1 µmol/min/mg (purified enzyme, using 1-naphthyl acetate as substrate, at pH 8.0 at 30°C) [Rivera-Perez 2011]; 213.6 µmol/min/mg (purified enzyme, using tripalmitin as substrate, at pH 8.0 at 30°C) [Rivera-Perez 2011]; 215 µmol/min/mg (purified enzyme, using tributyrin as substrate, at pH 8.0 at 30°C) [Rivera-Perez 2011]; 416.5 µmol/min/mg (purified enzyme, using tristearin as substrate, at pH 8.0 at 30°C) [Rivera-Perez 2011]; 922.2 µmol/min/mg (after 58.25fold purification, using triolein as substrate, at pH 8.0 at 30°C) [Rivera-Perez 2011]
Function in Penaeus vannamei: physiological function (the lipase has a potential role in hydrolysis of triacylglycerides stored as fat body) [Rivera-Perez 2011]
Localisation in Penaeus vannamei: intracellular [Rivera-Perez 2011]
Source tissue in Penaeus vannamei: digestive gland [Rivera-Perez 2011]; pleopod [Rivera-Perez 2011]
Post-translational modification in Penaeus vannamei: the enzyme lacks glycosylation [Rivera-Perez 2011]
Subunits in Penaeus vannamei: heterodimer (1 * 95260 + 1 * 63360, calculated from SDS-PAGE) [Rivera-Perez 2011]
Molecular weight in Penaeus vannamei: 63360 Da (1 * 95260 + 1 * 63360, calculated from SDS-PAGE) [Rivera-Perez 2011]; 95260 Da (1 * 95260 + 1 * 63360, calculated from SDS-PAGE) [Rivera-Perez 2011]; 196000 Da (gel filtration) [Rivera-Perez 2011]
pH range in Penaeus vannamei: 8-10 [Rivera-Perez 2011]
Temperature optimum in Penaeus vannamei: 30-40 °C [Rivera-Perez 2011]
Temperature range in Penaeus vannamei: 20-50 °C (at 20°C and at 50°C, about 50% of the activity is lost and at 60°C, activity falls abruptly by denaturation) [Rivera-Perez 2011]
pI in Penaeus vannamei: 5 (isoelectric focusing) [Rivera-Perez 2011]
Purification in Penaeus vannamei: phenyl-Sepharose column chromatography, gel filtration [Rivera-Perez 2011]
Names used in Penaeus vannamei: lipase [Rivera-Perez 2011]

Protein in Ricinus communis: OBL1 (Q5VKJ7) [Eastmond 2004]
Reaction and mechanism in Ricinus communis: triacylglycerol + H2O = diacylglycerol + a carboxylate (the enzyme contains an active site serine residue) [Eastmond 2004]
Natural substrates and products in Ricinus communis: the enzyme is involved in regulation of lipolysis [Eastmond 2004]
Substrates and products in Ricinus communis: 4-nitrophenyl butyrate + H2O -> 4-nitrophenol + butyrate (high activity) [Eastmond 2004]; 4-nitrophenyl laurate + H2O -> 4-nitrophenol + laurate [Eastmond 2004]; 4-nitrophenyl palmitate + H2O -> 4-nitrophenol + palmitate (low activity) [Eastmond 2004]; substrate specificity, no activity with oleoyl-CoA and 1,2-dioleoyl-3-phosphatidylcholine [Eastmond 2004]; tricaprin + H2O -> dicaprin + caprate [Eastmond 2004]; trilaurin + H2O -> dilaurin + laurate [Eastmond 2004]; trilinolein + H2O -> dilinolein + linoleate [Eastmond 2004]; triolein + H2O -> diolein + oleate [Eastmond 2004]; tripalmitin + H2O -> dipalmitin + palmitate [Eastmond 2004]; triricinolein + H2O -> diricinolein + ricinolate [Eastmond 2004]
Metals and ions in Ricinus communis: Ca2+ (slight activation) [Eastmond 2004]
Activators (+) in Ricinus communis: no activation by NaCl [Eastmond 2004]
Inhibitors (-) in Ricinus communis: 4-chloromercuribenzoate [Eastmond 2004]; diethyl 4-nitrophenyl phosphate [Eastmond 2004]; EDTA (slight inhibition) [Eastmond 2004]; HgCl2 [Eastmond 2004]
Specific activity in Ricinus communis: 0.0034 µmol/min/mg (purified recombinant enzyme, substrate triplamitin) [Eastmond 2004]; 0.0054 µmol/min/mg (purified recombinant enzyme, substrate triolein) [Eastmond 2004]; 0.0058 µmol/min/mg (purified recombinant enzyme, substrate trilinolein) [Eastmond 2004]; 0.0073 µmol/min/mg (purified recombinant enzyme, substrate triricinolein) [Eastmond 2004]; 0.0089 µmol/min/mg (purified recombinant enzyme, substrate trilaurin) [Eastmond 2004]; 0.0214 µmol/min/mg (purified recombinant enzyme, substrate tricaprin) [Eastmond 2004]; 0.0242 µmol/min/mg (purified recombinant enzyme, substrate 4-nitrophenyl butyrate) [Eastmond 2004]
Localisation in Ricinus communis: oil body (associated to the surface of the oil body membrane in endosperm) [Eastmond 2004]
Source tissue in Ricinus communis: endosperm (restricted to) [Eastmond 2004]; no expression in mature leaf, stem, and root, the enzyme expression decreases during germination, developmental and tissue-specific distribution [Eastmond 2004]; seed [Eastmond 2004]
Subunits in Ricinus communis: x * 60000, about, SDS-PAGE [Eastmond 2004]
Molecular weight in Ricinus communis: 60000 Da (x * 60000, about, SDS-PAGE) [Eastmond 2004]
pH optimum in Ricinus communis: 4.5 (recombinant enzyme) [Eastmond 2004]
Temperature optimum in Ricinus communis: 30 °C (assay at) [Eastmond 2004]
Cloning in Ricinus communis: DNA and amino acid sequence determination and analysis, expression in Escherichia coli [Eastmond 2004]
Names used in Ricinus communis: acid lipase [Eastmond 2004]; OBL1 [Eastmond 2004]

Protein in Macruronus novaezelandiae: New Zealand hoki [Kurtovic 2010]
Substrates and products in Macruronus novaezelandiae: 4-methylumbelliferyl butyrate + H2O -> 4-methylumbelliferone + butyrate [Kurtovic 2010]; 4-methylumbelliferyl oleate + H2O -> 4-methylumbelliferone + oleate [Kurtovic 2010]; 4-nitrophenyl acetate + H2O -> 4-nitrophenol + acetate [Kurtovic 2010]; 4-nitrophenyl caprate + H2O -> 4-nitrophenol + caprate (best substrate) [Kurtovic 2010]; 4-nitrophenyl caprate + H2O -> 4-nitrophenol + caprate (highest lipase activity is obtained with 0.25 mM of the substrate) [Kurtovic 2010]; 4-nitrophenyl palmitate + H2O -> 4-nitrophenol + palmitate (highest lipase activity is obtained with 0.25 mM of the substrate) [Kurtovic 2010]
Metals and ions in Macruronus novaezelandiae: Ca2+ (absolutely necessary both for lipase stability in the gel and for optimum activity) [Kurtovic 2010]; Mn2+ (113% activity at 10 mM) [Kurtovic 2010]
Activators (+) in Macruronus novaezelandiae: Colipase (113% activity at 0.01 mM) [Kurtovic 2010]
Inhibitors (-) in Macruronus novaezelandiae: Fe2+ (7% residual activity at 10 mM) [Kurtovic 2010]; Hg2+ (complete inhibition at 1 mM) [Kurtovic 2010]; Mg2+ (86% residual activity at 1 mM) [Kurtovic 2010]; NaN3 (78% residual activity at 10 mM) [Kurtovic 2010]; paraoxon [Kurtovic 2010]; phenylmethylsulfonyl fluoride (54% residual activity at 5 mM) [Kurtovic 2010]; Triton X-100 (complete inhibition at 10% (v/v)) [Kurtovic 2010]; Tween 80 (20% residual activity at 10% (v/v)) [Kurtovic 2010]; Zn2+ (49% residual activity at 10 mM) [Kurtovic 2010]
Ki in Macruronus novaezelandiae: 0.00517 mM for paraoxon (pH 8.0, 30°C) [Kurtovic 2010]
KM in Macruronus novaezelandiae: 0.068 mM for 4-nitrophenyl caprate (pH 8.0, 30°C) [Kurtovic 2010]
Specific activity in Macruronus novaezelandiae: 4.8 µmol/min/mg (after 14fold purification pH 8.0, 30°C) [Kurtovic 2010]
Source tissue in Macruronus novaezelandiae: pyloric cecum [Kurtovic 2010]
Subunits in Macruronus novaezelandiae: x * 45000, calculated from SDS-PAGE [Kurtovic 2010]
Molecular weight in Macruronus novaezelandiae: 45000 Da (x * 45000, calculated from SDS-PAGE) [Kurtovic 2010]
pH optimum in Macruronus novaezelandiae: 8-8.5 [Kurtovic 2010]
Temperature optimum in Macruronus novaezelandiae: 35 °C [Kurtovic 2010]
pI in Macruronus novaezelandiae: 5.8 (isoelectric focusing) [Kurtovic 2010]
Organic solvents in Macruronus novaezelandiae: Acetone (complete inhibition at 50% (v/v)) [Kurtovic 2010]; hexane (90% residual activity at 100% (v/v)) [Kurtovic 2010]; isooctane (71% residual activity at 100% (v/v)) [Kurtovic 2010]; isopropanol (36% residual activity at 50% (v/v)) [Kurtovic 2010]; Methanol (complete inhibition at 50% (v/v)) [Kurtovic 2010]; n-heptane (103% activity at 100% (v/v)) [Kurtovic 2010]
Purification in Macruronus novaezelandiae: fractional precipitation with polyethylene glycol 1000, cholate-Affi-Gel 102 affinity chromatography, and Sephacryl S-300 gel filtration [Kurtovic 2010]
Names used in Macruronus novaezelandiae: lipase [Kurtovic 2010]

Protein in Burkholderia sp.: studied in [Sharma 2001, Wei 2008]
Substrates and products in Burkholderia sp.: tert-butyl octanoate + H2O -> tert-butanol + octanoate (preferred substrate, high activity with) [Sharma 2001]; tributyrin + H2O -> dibutyrin + butyrate [Sharma 2001]; 4-nitrophenyl butyrate + H2O -> 4-nitrophenol + butyrate [Wei 2008]; methyl (R)-mandelate + H2O -> (R)-mandelic acid + methanol [Wei 2008]
Metals and ions in Burkholderia sp.: Ca2+ (107.2% realtive activity at 5 mM) [Wei 2008]; Li+ (106.5% relative activity at 5 mM) [Wei 2008]
Inhibitors (-) in Burkholderia sp.: acetone (54% relative activity at 10% (v/v) acetone) [Wei 2008]; Co2+ (74% relative activity at 5 mM) [Wei 2008]; Cu2+ (complete inhibition at 5 mM) [Wei 2008]; ethanol (56.2% relative activity at 10% (v/v) ethanol) [Wei 2008]; Fe2+ (36.9% relative activity at 5 mM) [Wei 2008]; Fe3+ (12.8% relative activity at 5 mM) [Wei 2008]; formaldehyde (complete inhibition at 10% (v/v)) [Wei 2008]; Isopropanol (40.2% relative activity at 10% (v/v) isopropanol) [Wei 2008]; methanol (54.3% relative activity at 10% (v/v) methanol) [Wei 2008]; Mg2+ (96.6% relative activity at 5 mM) [Wei 2008]; Mn2+ (58.6% relative activity at 5 mM) [Wei 2008]; SDS (31.2% relative activity at 0.05% (w/v) SDS) [Wei 2008]; Zn2+ (28.9% relative activity at 5 mM) [Wei 2008]
KM in Burkholderia sp.: 0.038 mM for 4-nitrophenyl butyrate (at pH 8.0 and 40°C) [Wei 2008]
Specific activity in Burkholderia sp.: 61.42 µmol/min/mg (cell-free supernatant, at 40°C, pH 8.0) [Wei 2008]; 3294 µmol/min/mg (after 53.6fold purification, at 40°C, pH 8.0) [Wei 2008]
Molecular weight in Burkholderia sp.: 35000 Da (SDS-PAGE) [Wei 2008]
pH optimum in Burkholderia sp.: 8 [Wei 2008]
Temperature optimum in Burkholderia sp.: 40 °C [Wei 2008]
pH stability in Burkholderia sp.: 7-8.5 (retains 96.3% of the initial activity after preservation for 2 h at 30°C and pH 8.0) [Wei 2008]
Thermal stability in Burkholderia sp.: 45 °C (stable below 45°C) [Wei 2008]
Organic solvents in Burkholderia sp.: cetyltrimethylammonium bromidecetyltrimethylammonium bromide (stimulated in the presence of 0.1% cetyltrimethylammonium bromidecetyltrimethylammonium bromide (145.3% relative activity)) [Wei 2008]; dimethylsulfoxide (stimulated in the presence of 10% dimethylsulfoxide (105.1% relative activity)) [Wei 2008]; Triton X-100 (stimulated in the presence of 0.1% Triton X-100 (110.2% relative activity)) [Wei 2008]
Purification in Burkholderia sp.: Mono Q column chromatography, octyl-Sepharose column chromatography, and Sepharyl S-200 gel filtration [Wei 2008]
Application in Burkholderia sp.: synthesis (synthesis of enantiopure compounds by chemo-, regio-, and stereoselective transformations, catalysation of hydrolysis of water-immiscible triglycerides at water-liquid interface, transesterifications) [Sharma 2001]
Names used in Burkholderia sp.: lipase [Sharma 2001, Wei 2008]; triacylglycerol acylhydrolase [Wei 2008]

Protein in Geotrichum marinum: studied in [Huang 2004]
Substrates and products in Geotrichum marinum: substrate specificity, the extracellular enzyme prefers triacylglyceride substrates with cis double bonds in the fatty acid side chains, activity increases with number of double bonds, no activity with tristearin [Huang 2004]; trielaidin + H2O -> dielaidin + elaidic acid (lower activity) [Huang 2004]; trilinolein + H2O -> dilinolein + linoleate (good substrate) [Huang 2004]; trilinolenin + H2O -> dilinolenin + linolenate (preferred substrate) [Huang 2004]; triolein + H2O -> diolein + oleate (good substrate) [Huang 2004]
Metals and ions in Geotrichum marinum: Ca2+ (stimulates) [Huang 2004]; K+ (stimulates at 6 mM, inhibits at 500 mM) [Huang 2004]; Mg2+ (stimulates) [Huang 2004]; Na+ (stimulates at 6 mM, inhibits at 500 mM) [Huang 2004]
Activators (+) in Geotrichum marinum: 3-[(3-cholamidopropyl)dimethylammonio]-1-propanesulfonate (i.e. CHAPS, activates 3.6fold at 0.1 mM) [Huang 2004]; taurocholic acid (activates 50% at 0.1 mM) [Huang 2004]
Inhibitors (-) in Geotrichum marinum: 3-[(3-cholamidopropyl)dimethylammonio]-1-propanesulfonate (i.e. CHAPS, 33% inhibition at 1 mM) [Huang 2004]; cetyltriethylammonium bromide (complete inhibition at 1 mM) [Huang 2004]; Fe2+ (inhibits at 6 mM) [Huang 2004]; methylbenzethonium bromide (98% inhibition at 1 mM) [Huang 2004]; Mn2+ (inhibits at 6 mM) [Huang 2004]; SDS (complete inhibition at 1 mM) [Huang 2004]; sodium dioctyl sulfosuccinate (47% inhibition at 1 mM) [Huang 2004]; Triton X-100 (complete inhibition at 1 mM) [Huang 2004]; Tween 20 (complete inhibition at 1 mM) [Huang 2004]
KM in Geotrichum marinum: 11.5 mM for triolein (pH 7.5, 40°C) [Huang 2004]
Specific activity in Geotrichum marinum: 773 µmol/min/mg (purified enzyme) [Huang 2004]
Localisation in Geotrichum marinum: extracellular [Huang 2004]
Subunits in Geotrichum marinum: monomer (1 * 62000, SDS-PAGE) [Huang 2004]
Molecular weight in Geotrichum marinum: 62000 Da (gel filtration) [Huang 2004]
pH optimum in Geotrichum marinum: 8 [Huang 2004]
pH range in Geotrichum marinum: 5-10 (20% of maximal activity at pH 5.0, 80% at pH 10.0, inactive at pH 4.0) [Huang 2004]
Temperature optimum in Geotrichum marinum: 40 °C [Huang 2004]
Temperature range in Geotrichum marinum: 20-50 °C [Huang 2004]
pI in Geotrichum marinum: 4.5 (isoelectric focusing) [Huang 2004]
Thermal stability in Geotrichum marinum: 20-40 °C (the purified extracellular enzyme is fully stable for 1 h, but loses 48% and 51% of its activity after 4 h at 20°C and 40°C, respectively) [Huang 2004]; 60 °C (inactivation above) [Huang 2004]
Purification in Geotrichum marinum: native extracellular enzyme 76fold by affinity chromatography on octyl-resin, and gel filtration [Huang 2004]
Names used in Geotrichum marinum: extracellular lipase [Huang 2004]

Protein in Streptomyces rimosus: studied in [Lescic 2001]
Substrates and products in Streptomyces rimosus: 2,3-dimercapto-1-propanol tributyrate + H2O -> ? (regiospecificity study) [Lescic 2001]; enzyme also performs transesterification reactions, regio- and enantioselctivity, overview, substrate specificity: enzyme hydrolyzes most efficiently medium chain length fatty acid glycerol esters, C8-C12, and shows a preference for esters of C16 and C18 unsaturated fatty acids over C16 and C18 saturated fatty acid esters, as well as for triacylglycerol substrates with cis double bond, e.g. triolein, versus trans double bonds, e.g. trielaidin, enzyme also utilizes different natural plant oils as substrates, overview [Lescic 2001]; tributyrin + H2O -> dibutyrin + butyrate [Lescic 2001]; tricaprin + H2O -> dicaprin + capriate (best substrate) [Lescic 2001]; tricaprylin + H2O -> dicaprylin + caprylate (best substrate) [Lescic 2001]; trielaidin + H2O -> dielaidin + elaidiate (trans C18:1) [Lescic 2001]; trilinolein + H2O -> dilinolein + linoleate [Lescic 2001]; trilinolenin + H2O -> dilinolenin + linolenate [Lescic 2001]; triolein + H2O -> diolein + oleate (cis C18:1; product: main product is oleic acid, further products are 1,3-dioleylglycerol, 1,2-dioleylglycerol, 2,3-dioleylglycerol, and minor product is 1-monooleylglycerol) [Lescic 2001]; tripalmitin + H2O -> dipalmitin + palmitate [Lescic 2001]; tripalmitolein + H2O -> dipalmitolein + palmitate [Lescic 2001]; tristearin + H2O -> distearin + stearate [Lescic 2001]; Tween 20 + H2O -> ? (i.e. poly(oxyethylene) sorbitan monolaurate) [Lescic 2001]; Tween 40 + H2O -> ? (i.e. poly(oxyethylene) sorbitan monopalmitate) [Lescic 2001]; Tween 60 + H2O -> ? (i.e. poly(oxyethylene) sorbitan monostearate) [Lescic 2001]; Tween 80 + H2O -> ? (i.e. poly(oxyethylene) sorbitan monooleate) [Lescic 2001]
Activators (+) in Streptomyces rimosus: 1,4-dioxane (3.3fold activation at 2.5% v/v) [Lescic 2001]; acetone (1.9fold activation at 2.5% v/v) [Lescic 2001]; dimethyl sulfoxide (1.4fold activation at 2.5% v/v) [Lescic 2001]; ethanol (1.3fold activation at 2.5% v/v) [Lescic 2001]; N,N-Dimethylformamide (1.8fold activation at 2.5% v/v) [Lescic 2001]; tetrahydrofuran (2.9fold activation at 2.5% v/v) [Lescic 2001]
Specific activity in Streptomyces rimosus: 170 µmol/min/mg (purified enzyme, substrate triolein) [Lescic 2001]; 203 µmol/min/mg (purified enzyme, substrate poly(oxyethylene) sorbitan monooleate) [Lescic 2001]
Localisation in Streptomyces rimosus: extracellular [Lescic 2001]
Organic solvents in Streptomyces rimosus: 1,4-dioxane (18 h at 50% v/v, 100% stable) [Lescic 2001]; Acetone (18 h at 50% v/v, 80% remaining activity) [Lescic 2001]; acetonitrile (18 h at 50% v/v, 92% remaining activity) [Lescic 2001]; dimethyl sulfoxide (18 h at 50% v/v, 63% remaining activity) [Lescic 2001]; Ethanol (18 h at 50% v/v, 91% remaining activity) [Lescic 2001]; N,N-dimethylformamide (18 h at 50% v/v, 4% remaining activity) [Lescic 2001]; tetrahydrofuran (18 h at 50% v/v, no remaining activity, complete inactivation) [Lescic 2001]
Names used in Streptomyces rimosus: lipase [Lescic 2001]

Protein in Mycobacterium tuberculosis: P77909 (diverse genes encoding lipases with lipY encoding the enzyme with the highest activity, overview) [Deb 2006]
Substrates and products in Mycobacterium tuberculosis: diolein + H2O -> 1-oleoyl-sn-glycerol + oleate [Deb 2006]; triolein + H2O -> diolein + oleate [Deb 2006]
Metals and ions in Mycobacterium tuberculosis: K+ (activates) [Deb 2006]; Na+ (activates) [Deb 2006]
Activators (+) in Mycobacterium tuberculosis: starvation induces the enzyme [Deb 2006]; Triton X-100 (activates at 0.1%, inhibits at higher concentrations) [Deb 2006]
Inhibitors (-) in Mycobacterium tuberculosis: Ca2+ [Deb 2006]; Co2+ [Deb 2006]; E-600 (nearly complete inhibition of recombinant LipY at 0.0005 mM) [Deb 2006]; Mg2+ [Deb 2006]; Mn2+ [Deb 2006]; PMSF (75% inhibition of recombinant LipY at 5 mM) [Deb 2006]; SDS (the complete inhibition is partially reversible by Triton X-100, 20% of maximal activity can be recovered) [Deb 2006]; Triton X-100 (activates at 0.1%, inhibits at higher concentrations) [Deb 2006]; Zn2+ [Deb 2006]
KM in Mycobacterium tuberculosis: 7.57 mM for triolein (pH 8.0, 37°C, recombinant LipY) [Deb 2006]
Specific activity in Mycobacterium tuberculosis: 0.00002-0.0027 µmol/min/mg (crude recombinant lipases in Eschericha coli) [Deb 2006]; 0.041 µmol/min/mg (crude recombinant LipY in Eschericha coli) [Deb 2006]
Variants in Mycobacterium tuberculosis: construction of a gene lipY disruption mutant [Deb 2006]
Subunits in Mycobacterium tuberculosis: x * 45000, recombinant LipY, SDS-PAGE [Deb 2006]
Molecular weight in Mycobacterium tuberculosis: 45000 Da (x * 45000, recombinant LipY, SDS-PAGE) [Deb 2006]
pH optimum in Mycobacterium tuberculosis: 8-9 (recombinant LipY) [Deb 2006]
Temperature optimum in Mycobacterium tuberculosis: 37 °C (assay at) [Deb 2006]
pI in Mycobacterium tuberculosis: 4.5 [Deb 2006]
Thermal stability in Mycobacterium tuberculosis: 50 °C (15 min, recombinant LipY, stable up to, rapid inactivation above) [Deb 2006]
Storage in Mycobacterium tuberculosis: -20°C, recombinant purified LipY, highly stable after 4 cycles of freezing and thawing [Deb 2006]; 4°C, recombinant purified LipY, 60 days, highly stable [Deb 2006]
Cloning in Mycobacterium tuberculosis: diverse genes encoding lipases, e.g. gene Rv3097c or lipY, expression of His-tagged LipY and other lipases in in Escherichia coli strain BL21(DE3), LipY in inclusion bodies, overview [Deb 2006]
Purification in Mycobacterium tuberculosis: recombinant His-tagged LipY, solubilization from inclusion bodies after expression in Escherichia coli strain BL21(DE3), purification by nickel affinity chromatography [Deb 2006]
Names used in Mycobacterium tuberculosis: lipase [Deb 2006]; LipY [Deb 2006]; LipY belongs to the HSL family [Deb 2006]; TG hydrolase [Deb 2006]

Protein in Gallus gallus: Q0QJZ3 (fragment) [Fendri 2006]; ATGL (A8WEN5) [Nie 2009a]
Natural substrates and products in Gallus gallus: catalyzes the initial step in triglyceride hydrolysis [Nie 2009a]
Substrates and products in Gallus gallus: olive oil + H2O -> ? (the enzyme can tolerate the accumulation of long-chain free fatty acids at the interface when olive oil emulsion is used as substrate in the absence of bile salts and colipase) [Fendri 2006]; tributyrin + H2O -> dibutyrin + butyrate [Fendri 2006]; tripropionin + H2O -> dipropionin + propionate [Fendri 2006]; vinyl propionate + H2O -> ? [Fendri 2006]
Activators (+) in Gallus gallus: Colipase (required) [Fendri 2006]; CPL presents the interfacial activation phenomenon determined with tripropionin or vinyl ester [Fendri 2006]; Na-deoxycholate (bile salts are required) [Fendri 2006]
Inhibitors (-) in Gallus gallus: bovine serum albumin (amphipathic protein, the inhibition is fully reversible by addition of bile salts and colipase) [Fendri 2006]; Triton X-100 (the inhibition is fully reversible by addition of bile salts and colipase) [Fendri 2006]
Specific activity in Gallus gallus: 9000 µmol/min/mg (purified native enzyme, using tributyrin as substrate in the presence of 4 mM Na-deoxycholate and an excess of colipase.) [Fendri 2006]
Source tissue in Gallus gallus: pancreas [Fendri 2006]; abdominal fat [Nie 2009a]; adipose tissue [Nie 2009a]; kidney [Nie 2009a]; lung [Nie 2009a]; lower mRNA level are found in liver, leg muscle, breast muscle, uropygial gland, heart, oviduct, testis, pituitary gland, cerebellum, small intestine, ovary, stomachus glandularis, cerebrum, hypothalamus, and proventriculus [Nie 2009a]; subcutaneous fat [Nie 2009a]
Post-translational modification in Gallus gallus: glycoprotein (determination with the anthrone-sulfuric acid method using glucose as standard) [Fendri 2006]
Subunits in Gallus gallus: monomer (1 * 50000, SDS-PAGE, 1 * 49401, sequence calculation) [Fendri 2006]; building of a 3D structure model of CPL with the catalytic pocket using the human pancreatic lipase as template, overview [Fendri 2006]
Molecular weight in Gallus gallus: 49401 Da (1 * 50000, SDS-PAGE, 1 * 49401, sequence calculation) [Fendri 2006]; 50000 Da (gel filtration) [Fendri 2006]; 53500 Da (calculated from sequence of cDNA) [Nie 2009a]
pH optimum in Gallus gallus: 8.5 (assay at) [Fendri 2006]
Temperature optimum in Gallus gallus: 37 °C (assay at) [Fendri 2006]
Cloning in Gallus gallus: DNA and amino acid sequence determination and anaylsis [Fendri 2006]
Purification in Gallus gallus: native enzyme 94.7fold from pancreas by ammonium sulfate fractionation, anion exchange chromatography, gel filtration, and again anion exchange chromatography to homogeneity [Fendri 2006]
Names used in Gallus gallus: chicken pancreatic lipase [Fendri 2006]; CPL [Fendri 2006]; adipose triglyceride lipase [Nie 2009a]; ATGL [Nie 2009a]

References:
[Sharma 2001] Sharma, R.; Chisti, Y.; Banerjee, U.C. Production, purification, characterization, and applications of lipases (2001), Biotechnol. Adv., 19, 627-662.
[Lescic 2001] Lescic, I.; Vukelic, B.; Majeric-Elenkov, M.; Saenger, W.; Abramic, M. Substrate specificity and effects of water-miscible solvents on the activity and stability of extracellular lipase from Streptomyces rimosus (2001), Enzyme Microb. Technol., 29, 548-553.
[Ruiz 2001] Ruiz, B.; Farres, A.; Langley, E.; Masso, F.; Sanchez, S. Purification and characterization of an extracellular lipase from Penicillium candidum (2001), Lipids, 36, 283-289.
[Eastmond 2004] Eastmond, P.J. Cloning and characterization of the acid lipase from castor beans (2004), J. Biol. Chem., 279, 45540-45545.
[Deb 2006] Deb, C.; Daniel, J.; Sirakova, T.D.; Abomoelak, B.; Dubey, V.S.; Kolattukudy, P.E. A novel lipase belonging to the hormone-sensitive lipase family induced under starvation to utilize stored triacylglycerol in Mycobacterium tuberculosis (2006), J. Biol. Chem., 281, 3866-3875.
[Huang 2004] Huang, Y.; Locy, R.; Weete, J.D. Purification and characterization of an extracellular lipase from Geotrichum marinum (2004), Lipids, 39, 251-257.
[Fendri 2006] Fendri, A.; Frikha, F.; Mosbah, H.; Miled, N.; Zouari, N.; Bacha, A.B.; Sayari, A.; Mejdoub, H.; Gargouri, Y. Biochemical characterization, cloning, and molecular modelling of chicken pancreatic lipase (2006), Arch. Biochem. Biophys., 451, 149-159.
[Yan 2007] Yan, J.; Yang, J.; Xu, L.; Yan, Y. Gene cloning, overexpression and characterization of a novel organic solvent tolerant and thermostable lipase from Galactomyces geotrichum Y05 (2007), J. Mol. Catal. B, 49, 28-35.
[Wei 2008] Wei, H.; Shi, L.; Wu, B. Production and characteristics of an enantioselective lipase from Burkholderia sp. GXU56 (2008), Chem. Eng. Technol., 31, 258-264.
[Nie 2009a] Nie, Q.; Fang, M.; Xie, L.; Shi, J.; Zhang, X. cDNA cloning, characterization, and variation analysis of chicken adipose triglyceride lipase (ATGL) gene (2009), Mol. Cell. Biochem., 320, 67-74.
[Rivera-Perez 2011] Rivera-Perez, C.; del Toro, M.d.e..L.; Garcia-Carreno, F. Purification and characterization of an intracellular lipase from pleopods of whiteleg shrimp (Litopenaeus vannamei) (2011), Comp. Biochem. Physiol. B, 158, 99-105.
[Kurtovic 2010] Kurtovic, I.; Marshall, S.N.; Zhao, X.; Simpson, B.K. Purification and properties of digestive lipases from Chinook salmon (Oncorhynchus tshawytscha) and New Zealand hoki (Macruronus novaezelandiae) (2010), Fish Physiol. Biochem., 36, 1041-1060.
[Loo 2014] Loo, J.L.; Khoramnia, A.; Lai, O.M.; Long, K.; Ghazali, H.M. Mycelium-bound lipase from a locally isolated strain of Geotrichum candidum (2014), Molecules, 19, 8556-8570.